# precorrin-6B C5,15-methyltransferase (decarboxylating)
EC 2.1.1.132
Class: Transferases > Transferring one-carbon groups > Methyltransferases
Systematic name: S-adenosyl-L-methionine:1-precorrin-6B C5,15-methyltransferase (C-12-decarboxylating)
Also called: precorrin-6 methyltransferase; precorrin-6Y methylase; precorrin-6Y C5,15-methyltransferase (decarboxylating); cobL (gene name)

Reaction:
2 S-adenosyl-L-methionine + precorrin-6B = 2 S-adenosyl-L-homocysteine + precorrin-8X + CO2 (overall reaction)
(1a) S-adenosyl-L-methionine + precorrin-6B = S-adenosyl-L-homocysteine + precorrin-7 + CO2
(1b) S-adenosyl-L-methionine + precorrin-7 = S-adenosyl-L-homocysteine + precorrin-8X

Reactions in KEGG:
2 S-Adenosyl-L-methionine + Precorrin 6Y <=> 2 S-Adenosyl-L-homocysteine + Precorrin 8X + CO2 (R05149)

Substrates:
S-adenosyl-L-methionine; precorrin 6B; precorrin-7

Products:
S-adenosyl-L-homocysteine; precorrin-8X; CO2; precorrin-7

Pathways:
Porphyrin metabolism (map00860)
Metabolic pathways (map01100)

Comment:
The enzyme participates in the aerobic (late cobalt insertion) adenosylcobalamin biosynthesis pathway. The enzyme from the bacterium Pseudomonas denitrificans is a fusion protein with two active sites; one catalyses the methylation at C-15 followed by decarboxylation of the C-12 acetate side chain, while the other catalyses the methylation at C-5. The corresponding activities in the anaerobic adenosylcobalamin biosynthesis pathway are catalysed by EC 2.1.1.196, cobalt-precorrin-6B (C15)-methyltransferase [decarboxylating], and EC 2.1.1.289, cobalt-precorrin-7 (C5)-methyltransferase, respectively.

Orthologs:
precorrin-6B C5,15-methyltransferase / cobalt-precorrin-6B C5,C15-methyltransferase (cobL-cbiET, K00595)

History:
EC 2.1.1.132 created 1999, modified 2013

References:
Blanche F et al. Biosynthesis of vitamin B12 in Pseudomonas denitrificans: the biosynthetic sequence from precorrin-6y to precorrin-8x is catalyzed by the cobL gene product. J Bacteriol 174:1050-2 (1992) PMID:1732195
Deery E et al. An enzyme-trap approach allows isolation of intermediates in cobalamin biosynthesis. Nat Chem Biol 8:933-40 (2012) PMID:23042036
